MNXR149197: beta-carotene,donor:oxygen oxidoreductase (echinenone-forming)

Reaction: 2 Reduced acceptor + all-trans-beta-carotene + 2 O2 = echinenone + 2 Acceptor + 3 H2O
Not balanced or not checked.
Compounds:
- Reduced acceptor (MNXM1102419; keggC:C00030)
- all-trans-beta-carotene (MNXM1108250; chebi:17579), C40H56, charge 0, SMILES CC1=C(/C=C/C(C)=C/C=C/C(C)=C/C=C/C=C(C)/C=C/C=C(C)/C=C/C2=C(C)CCCC2(C)C)C(C)(C)CCC1
- O2 (MNXM735438; chebi:15379), O2, charge 0, SMILES O=O
- echinenone (MNXM3591; chebi:4746), C40H54O, charge 0, SMILES CC1=C(/C=C/C(C)=C/C=C/C(C)=C/C=C/C=C(C)/C=C/C=C(C)/C=C/C2=C(C)C(=O)CCC2(C)C)C(C)(C)CCC1
- Acceptor (MNXM8975; keggC:C00028)
- H2O (WATER; mnx:WATER), H2O, charge 0, SMILES [H]O[H]
EC numbers: 1.14.99.63 (beta-carotene 4-ketolase)

The same reaction in each source database:
- KEGG R05345 (beta-carotene,donor:oxygen oxidoreductase (echinenone-forming)): beta-Carotene + 2 Reduced acceptor + 2 Oxygen <=> Echinenone + 2 Acceptor + 3 H2O
